Pathway: L-histidine biosynthesis
Organism: Spirosoma linguale (strain ATCC 33905 / DSM 74 / LMG 10896 / Claus 1)

Class: Amino-acid biosynthesis

Sub-pathway: L-histidine from 5-phospho-alpha-D-ribose 1-diphosphate
Step 6 of 9: Histidine biosynthesis bifunctional protein HisB, gene hisB (Slin_3446), UniProt D2QPE6, EC 3.1.3.15, 4.2.1.19
  D-erythro-1-(imidazol-4-yl)glycerol 3-phosphate = 3-(imidazol-4-yl)-2-oxopropyl phosphate + H2O [RHEA:11040]
  L-histidinol phosphate + H2O = L-histidinol + phosphate [RHEA:14465] PMID:25848029
  Cofactors: Mg(2+)
  Location: Cytoplasm
  Evidence for the pathway: by sequence model
Step 8 of 9: Histidine biosynthesis bifunctional protein HisB, gene hisB (Slin_3446), UniProt D2QPE6, EC 3.1.3.15, 4.2.1.19
  D-erythro-1-(imidazol-4-yl)glycerol 3-phosphate = 3-(imidazol-4-yl)-2-oxopropyl phosphate + H2O [RHEA:11040]
  L-histidinol phosphate + H2O = L-histidinol + phosphate [RHEA:14465] PMID:25848029
  Cofactors: Mg(2+)
  Location: Cytoplasm
  Evidence for the pathway: by sequence model
